BioModels MODEL1112100000: Jönsson2005_WUSCHELexpression_ShootApicalMeristem (part 3 of 29)

Publication: PMID 15961462

This is a Systems Biology Markup Language (SBML) file, generated by MathSBML 2.5.13 (4 May 2006) 13-May-2006 20:05:11.205513. SBML is a form of XML, and most XML files will not display properly in an internet browser. To view the contents of an XML file use the "Page Source" or equivalent button on you browser.

- Diffusible Wuschel Inhibitor in Cell 27 [Cell 27]: symbol Y_27; initial 0
- Diffusible Wuschel Inhibitor in Cell 28 [Cell 28]: symbol Y_28; initial 0
- Diffusible Wuschel Inhibitor in Cell 29 [Cell 29]: symbol Y_29; initial 0
- Diffusible Wuschel Inhibitor in Cell 30 [Cell 30]: symbol Y_30; initial 0
- Diffusible Wuschel Inhibitor in Cell 31 [Cell 31]: symbol Y_31; initial 0
- Diffusible Wuschel Inhibitor in Cell 32 [Cell 32]: symbol Y_32; initial 0
- Diffusible Wuschel Inhibitor in Cell 33 [Cell 33]: symbol Y_33; initial 0
- Diffusible Wuschel Inhibitor in Cell 34 [Cell 34]: symbol Y_34; initial 0
- Diffusible Wuschel Inhibitor in Cell 35 [Cell 35]: symbol Y_35; initial 0
- Diffusible Wuschel Inhibitor in Cell 36 [Cell 36]: symbol Y_36; initial 0
- Diffusible Wuschel Inhibitor in Cell 37 [Cell 37]: symbol Y_37; initial 0
- Diffusible Wuschel Inhibitor in Cell 38 [Cell 38]: symbol Y_38; initial 0
- Diffusible Wuschel Inhibitor in Cell 39 [Cell 39]: symbol Y_39; initial 0
- Diffusible Wuschel Inhibitor in Cell 40 [Cell 40]: symbol Y_40; initial 0
- Diffusible Wuschel Inhibitor in Cell 41 [Cell 41]: symbol Y_41; initial 0
- Diffusible Wuschel Inhibitor in Cell 42 [Cell 42]: symbol Y_42; initial 0
- Diffusible Wuschel Inhibitor in Cell 43 [Cell 43]: symbol Y_43; initial 0
- Diffusible Wuschel Inhibitor in Cell 44 [Cell 44]: symbol Y_44; initial 0
- Diffusible Wuschel Inhibitor in Cell 45 [Cell 45]: symbol Y_45; initial 0
- Diffusible Wuschel Inhibitor in Cell 46 [Cell 46]: symbol Y_46; initial 0
- Diffusible Wuschel Inhibitor in Cell 47 [Cell 47]: symbol Y_47; initial 0
- Diffusible Wuschel Inhibitor in Cell 48 [Cell 48]: symbol Y_48; initial 0
- Diffusible Wuschel Inhibitor in Cell 49 [Cell 49]: symbol Y_49; initial 0
- Diffusible Wuschel Inhibitor in Cell 50 [Cell 50]: symbol Y_50; initial 0
- Diffusible Wuschel Inhibitor in Cell 51 [Cell 51]: symbol Y_51; initial 0
- Diffusible Wuschel Inhibitor in Cell 52 [Cell 52]: symbol Y_52; initial 0
- Diffusible Wuschel Inhibitor in Cell 53 [Cell 53]: symbol Y_53; initial 0
- Diffusible Wuschel Inhibitor in Cell 54 [Cell 54]: symbol Y_54; initial 0
- Diffusible Wuschel Inhibitor in Cell 55 [Cell 55]: symbol Y_55; initial 0
- Diffusible Wuschel Inhibitor in Cell 56 [Cell 56]: symbol Y_56; initial 0
- Diffusible Wuschel Inhibitor in Cell 57 [Cell 57]: symbol Y_57; initial 0
- Diffusible Wuschel Inhibitor in Cell 58 [Cell 58]: symbol Y_58; initial 0
- Diffusible Wuschel Inhibitor in Cell 59 [Cell 59]: symbol Y_59; initial 0
- Diffusible Wuschel Inhibitor in Cell 60 [Cell 60]: symbol Y_60; initial 0
- Diffusible Wuschel Inhibitor in Cell 61 [Cell 61]: symbol Y_61; initial 0
- Diffusible Wuschel Inhibitor in Cell 62 [Cell 62]: symbol Y_62; initial 0
- Diffusible Wuschel Inhibitor in Cell 63 [Cell 63]: symbol Y_63; initial 0
- Diffusible Wuschel Inhibitor in Cell 64 [Cell 64]: symbol Y_64; initial 0
- Diffusible Wuschel Inhibitor in Cell 65 [Cell 65]: symbol Y_65; initial 0
- Diffusible Wuschel Inhibitor in Cell 66 [Cell 66]: symbol Y_66; initial 0
- Diffusible Wuschel Inhibitor in Cell 67 [Cell 67]: symbol Y_67; initial 0
- Diffusible Wuschel Inhibitor in Cell 68 [Cell 68]: symbol Y_68; initial 0
- Diffusible Wuschel Inhibitor in Cell 69 [Cell 69]: symbol Y_69; initial 0
- Diffusible Wuschel Inhibitor in Cell 70 [Cell 70]: symbol Y_70; initial 0
- Diffusible Wuschel Inhibitor in Cell 71 [Cell 71]: symbol Y_71; initial 0
- Diffusible Wuschel Inhibitor in Cell 72 [Cell 72]: symbol Y_72; initial 0
- Diffusible Wuschel Inhibitor in Cell 73 [Cell 73]: symbol Y_73; initial 0
- Diffusible Wuschel Inhibitor in Cell 74 [Cell 74]: symbol Y_74; initial 0
- Diffusible Wuschel Inhibitor in Cell 75 [Cell 75]: symbol Y_75; initial 0
- Diffusible Wuschel Inhibitor in Cell 76 [Cell 76]: symbol Y_76; initial 0
- Diffusible Wuschel Inhibitor in Cell 77 [Cell 77]: symbol Y_77; initial 0
- Diffusible Wuschel Inhibitor in Cell 78 [Cell 78]: symbol Y_78; initial 0
- Diffusible Wuschel Inhibitor in Cell 79 [Cell 79]: symbol Y_79; initial 0
- Diffusible Wuschel Inhibitor in Cell 80 [Cell 80]: symbol Y_80; initial 0
- Diffusible Wuschel Inhibitor in Cell 81 [Cell 81]: symbol Y_81; initial 0
- Diffusible Wuschel Inhibitor in Cell 82 [Cell 82]: symbol Y_82; initial 0
- Diffusible Wuschel Inhibitor in Cell 83 [Cell 83]: symbol Y_83; initial 0
- Diffusible Wuschel Inhibitor in Cell 84 [Cell 84]: symbol Y_84; initial 0
- Diffusible Wuschel Inhibitor in Cell 85 [Cell 85]: symbol Y_85; initial 0
- Diffusible Wuschel Inhibitor in Cell 86 [Cell 86]: symbol Y_86; initial 0
- Diffusible Wuschel Inhibitor in Cell 87 [Cell 87]: symbol Y_87; initial 0
- Diffusible Wuschel Inhibitor in Cell 88 [Cell 88]: symbol Y_88; initial 0
- Diffusible Wuschel Inhibitor in Cell 89 [Cell 89]: symbol Y_89; initial 0
- Diffusible Wuschel Inhibitor in Cell 90 [Cell 90]: symbol Y_90; initial 0
- Diffusible Wuschel Inhibitor in Cell 91 [Cell 91]: symbol Y_91; initial 0
- Diffusible Wuschel Inhibitor in Cell 92 [Cell 92]: symbol Y_92; initial 0
- Diffusible Wuschel Inhibitor in Cell 93 [Cell 93]: symbol Y_93; initial 0
- Diffusible Wuschel Inhibitor in Cell 94 [Cell 94]: symbol Y_94; initial 0
- Diffusible Wuschel Inhibitor in Cell 95 [Cell 95]: symbol Y_95; initial 0
- Diffusible Wuschel Inhibitor in Cell 96 [Cell 96]: symbol Y_96; initial 0
- Diffusible Wuschel Inhibitor in Cell 97 [Cell 97]: symbol Y_97; initial 0
- Diffusible Wuschel Inhibitor in Cell 98 [Cell 98]: symbol Y_98; initial 0
- Diffusible Wuschel Inhibitor in Cell 99 [Cell 99]: symbol Y_99; initial 0
- Diffusible Wuschel Inhibitor in Cell 100 [Cell 100]: symbol Y_100; initial 0
- Diffusible Wuschel Inhibitor in Cell 101 [Cell 101]: symbol Y_101; initial 0
- Diffusible Wuschel Inhibitor in Cell 102 [Cell 102]: symbol Y_102; initial 0
- Diffusible Wuschel Inhibitor in Cell 103 [Cell 103]: symbol Y_103; initial 0
- Diffusible Wuschel Inhibitor in Cell 104 [Cell 104]: symbol Y_104; initial 0
- Diffusible Wuschel Inhibitor in Cell 105 [Cell 105]: symbol Y_105; initial 0
- Diffusible Wuschel Inhibitor in Cell 106 [Cell 106]: symbol Y_106; initial 0
- Diffusible Wuschel Inhibitor in Cell 107 [Cell 107]: symbol Y_107; initial 0
- Diffusible Wuschel Inhibitor in Cell 108 [Cell 108]: symbol Y_108; initial 0
- Diffusible Wuschel Inhibitor in Cell 109 [Cell 109]: symbol Y_109; initial 0
- Diffusible Wuschel Inhibitor in Cell 110 [Cell 110]: symbol Y_110; initial 0
- Diffusible Wuschel Inhibitor in Cell 111 [Cell 111]: symbol Y_111; initial 0
- Diffusible Wuschel Inhibitor in Cell 112 [Cell 112]: symbol Y_112; initial 0
- Diffusible Wuschel Inhibitor in Cell 113 [Cell 113]: symbol Y_113; initial 0
- Diffusible Wuschel Inhibitor in Cell 114 [Cell 114]: symbol Y_114; initial 0
- Diffusible Wuschel Inhibitor in Cell 115 [Cell 115]: symbol Y_115; initial 0
- Diffusible Wuschel Inhibitor in Cell 116 [Cell 116]: symbol Y_116; initial 0
- Diffusible Wuschel Inhibitor in Cell 117 [Cell 117]: symbol Y_117; initial 0
- Diffusible Wuschel Inhibitor in Cell 118 [Cell 118]: symbol Y_118; initial 0
- Diffusible Wuschel Inhibitor in Cell 119 [Cell 119]: symbol Y_119; initial 0
- Diffusible Wuschel Inhibitor in Cell 120 [Cell 120]: symbol Y_120; initial 0
- Diffusible Wuschel Inhibitor in Cell 121 [Cell 121]: symbol Y_121; initial 0
- Diffusible Wuschel Inhibitor in Cell 122 [Cell 122]: symbol Y_122; initial 0
- Diffusible Wuschel Inhibitor in Cell 123 [Cell 123]: symbol Y_123; initial 0
- Diffusible Wuschel Inhibitor in Cell 124 [Cell 124]: symbol Y_124; initial 0
- Diffusible Wuschel Inhibitor in Cell 125 [Cell 125]: symbol Y_125; initial 0
- Diffusible Wuschel Inhibitor in Cell 126 [Cell 126]: symbol Y_126; initial 0
- Diffusible Wuschel Inhibitor in Cell 127 [Cell 127]: symbol Y_127; initial 0
- Diffusible Wuschel Inhibitor in Cell 128 [Cell 128]: symbol Y_128; initial 0
- Diffusible Wuschel Inhibitor in Cell 129 [Cell 129]: symbol Y_129; initial 0
- Diffusible Wuschel Inhibitor in Cell 130 [Cell 130]: symbol Y_130; initial 0
- Diffusible Wuschel Inhibitor in Cell 131 [Cell 131]: symbol Y_131; initial 0
- Diffusible Wuschel Inhibitor in Cell 132 [Cell 132]: symbol Y_132; initial 0
- Diffusible Wuschel Inhibitor in Cell 133 [Cell 133]: symbol Y_133; initial 0
- Diffusible Wuschel Inhibitor in Cell 134 [Cell 134]: symbol Y_134; initial 0
- Diffusible Wuschel Inhibitor in Cell 135 [Cell 135]: symbol Y_135; initial 0
- Diffusible Wuschel Inhibitor in Cell 136 [Cell 136]: symbol Y_136; initial 0
- Diffusible Wuschel Inhibitor in Cell 137 [Cell 137]: symbol Y_137; initial 0
- Diffusible Wuschel Inhibitor in Cell 138 [Cell 138]: symbol Y_138; initial 0
- Diffusible Wuschel Inhibitor in Cell 139 [Cell 139]: symbol Y_139; initial 0
- Diffusible Wuschel Inhibitor in Cell 140 [Cell 140]: symbol Y_140; initial 0
- Diffusible Wuschel Inhibitor in Cell 141 [Cell 141]: symbol Y_141; initial 0
- Diffusible Wuschel Inhibitor in Cell 142 [Cell 142]: symbol Y_142; initial 0
- Diffusible Wuschel Inhibitor in Cell 143 [Cell 143]: symbol Y_143; initial 0
- Diffusible Wuschel Inhibitor in Cell 144 [Cell 144]: symbol Y_144; initial 0
- Diffusible Wuschel Inhibitor in Cell 145 [Cell 145]: symbol Y_145; initial 0
- Diffusible Wuschel Inhibitor in Cell 146 [Cell 146]: symbol Y_146; initial 0
- Diffusible Wuschel Inhibitor in Cell 147 [Cell 147]: symbol Y_147; initial 0
- Diffusible Wuschel Inhibitor in Cell 148 [Cell 148]: symbol Y_148; initial 0
- Diffusible Wuschel Inhibitor in Cell 149 [Cell 149]: symbol Y_149; initial 0
- Diffusible Wuschel Inhibitor in Cell 150 [Cell 150]: symbol Y_150; initial 0
- Diffusible Wuschel Inhibitor in Cell 151 [Cell 151]: symbol Y_151; initial 0
- Diffusible Wuschel Inhibitor in Cell 152 [Cell 152]: symbol Y_152; initial 0
- Diffusible Wuschel Inhibitor in Cell 153 [Cell 153]: symbol Y_153; initial 0
- Diffusible Wuschel Inhibitor in Cell 154 [Cell 154]: symbol Y_154; initial 0
- Diffusible Wuschel Inhibitor in Cell 155 [Cell 155]: symbol Y_155; initial 0
- Diffusible Wuschel Inhibitor in Cell 156 [Cell 156]: symbol Y_156; initial 0
- Diffusible Wuschel Inhibitor in Cell 157 [Cell 157]: symbol Y_157; initial 0
- Diffusible Wuschel Inhibitor in Cell 158 [Cell 158]: symbol Y_158; initial 0
- Diffusible Wuschel Inhibitor in Cell 159 [Cell 159]: symbol Y_159; initial 0
- Diffusible Wuschel Inhibitor in Cell 160 [Cell 160]: symbol Y_160; initial 0
- Diffusible Wuschel Inhibitor in Cell 161 [Cell 161]: symbol Y_161; initial 0
- Diffusible Wuschel Inhibitor in Cell 162 [Cell 162]: symbol Y_162; initial 0
- Diffusible Wuschel Inhibitor in Cell 163 [Cell 163]: symbol Y_163; initial 0
- Diffusible Wuschel Inhibitor in Cell 164 [Cell 164]: symbol Y_164; initial 0
- Diffusible Wuschel Inhibitor in Cell 165 [Cell 165]: symbol Y_165; initial 0
- Diffusible Wuschel Inhibitor in Cell 166 [Cell 166]: symbol Y_166; initial 0
- Diffusible Wuschel Inhibitor in Cell 167 [Cell 167]: symbol Y_167; initial 0
- Diffusible Wuschel Inhibitor in Cell 168 [Cell 168]: symbol Y_168; initial 0
- Diffusible Wuschel Inhibitor in Cell 169 [Cell 169]: symbol Y_169; initial 0
- Diffusible Wuschel Inhibitor in Cell 170 [Cell 170]: symbol Y_170; initial 0
- Diffusible Wuschel Inhibitor in Cell 171 [Cell 171]: symbol Y_171; initial 0
- Diffusible Wuschel Inhibitor in Cell 172 [Cell 172]: symbol Y_172; initial 0
- Diffusible Wuschel Inhibitor in Cell 173 [Cell 173]: symbol Y_173; initial 0
- Diffusible Wuschel Inhibitor in Cell 174 [Cell 174]: symbol Y_174; initial 0
- Diffusible Wuschel Inhibitor in Cell 175 [Cell 175]: symbol Y_175; initial 0
- Diffusible Wuschel Inhibitor in Cell 176 [Cell 176]: symbol Y_176; initial 0
- Diffusible Wuschel Inhibitor in Cell 177 [Cell 177]: symbol Y_177; initial 0
- Diffusible Wuschel Inhibitor in Cell 178 [Cell 178]: symbol Y_178; initial 0
- Diffusible Wuschel Inhibitor in Cell 179 [Cell 179]: symbol Y_179; initial 0
- Diffusible Wuschel Inhibitor in Cell 180 [Cell 180]: symbol Y_180; initial 0
- Diffusible Wuschel Inhibitor in Cell 181 [Cell 181]: symbol Y_181; initial 0
- Diffusible Wuschel Inhibitor in Cell 182 [Cell 182]: symbol Y_182; initial 0
- Diffusible Wuschel Inhibitor in Cell 183 [Cell 183]: symbol Y_183; initial 0
- Diffusible Wuschel Inhibitor in Cell 184 [Cell 184]: symbol Y_184; initial 0
- Diffusible Wuschel Inhibitor in Cell 185 [Cell 185]: symbol Y_185; initial 0
- Diffusible Wuschel Inhibitor in Cell 186 [Cell 186]: symbol Y_186; initial 0
- Diffusible Wuschel Inhibitor in Cell 187 [Cell 187]: symbol Y_187; initial 0
- Diffusible Wuschel Inhibitor in Cell 188 [Cell 188]: symbol Y_188; initial 0
- Diffusible Wuschel Inhibitor in Cell 189 [Cell 189]: symbol Y_189; initial 0
- Diffusible Wuschel Inhibitor in Cell 190 [Cell 190]: symbol Y_190; initial 0
- Diffusible Wuschel Inhibitor in Cell 191 [Cell 191]: symbol Y_191; initial 0
- Diffusible Wuschel Inhibitor in Cell 192 [Cell 192]: symbol Y_192; initial 0
- Diffusible Wuschel Inhibitor in Cell 193 [Cell 193]: symbol Y_193; initial 0
- Diffusible Wuschel Inhibitor in Cell 194 [Cell 194]: symbol Y_194; initial 0
- Diffusible Wuschel Inhibitor in Cell 195 [Cell 195]: symbol Y_195; initial 0
- Diffusible Wuschel Inhibitor in Cell 196 [Cell 196]: symbol Y_196; initial 0
- Diffusible Wuschel Inhibitor in Cell 197 [Cell 197]: symbol Y_197; initial 0
- Diffusible Wuschel Inhibitor in Cell 198 [Cell 198]: symbol Y_198; initial 0
- Diffusible Wuschel Inhibitor in Cell 199 [Cell 199]: symbol Y_199; initial 0
- Diffusible Wuschel Inhibitor in Cell 200 [Cell 200]: symbol Y_200; initial 0
- Diffusible Wuschel Inhibitor in Cell 201 [Cell 201]: symbol Y_201; initial 0
- Diffusible Wuschel Inhibitor in Cell 202 [Cell 202]: symbol Y_202; initial 0
- Diffusible Wuschel Inhibitor in Cell 203 [Cell 203]: symbol Y_203; initial 0
- Diffusible Wuschel Inhibitor in Cell 204 [Cell 204]: symbol Y_204; initial 0
- Diffusible Wuschel Inhibitor in Cell 205 [Cell 205]: symbol Y_205; initial 0
- Diffusible Wuschel Inhibitor in Cell 206 [Cell 206]: symbol Y_206; initial 0
- Diffusible Wuschel Inhibitor in Cell 207 [Cell 207]: symbol Y_207; initial 0
- Diffusible Wuschel Inhibitor in Cell 208 [Cell 208]: symbol Y_208; initial 0
- Diffusible Wuschel Inhibitor in Cell 209 [Cell 209]: symbol Y_209; initial 0
- Diffusible Wuschel Inhibitor in Cell 210 [Cell 210]: symbol Y_210; initial 0
- Diffusible Wuschel Inhibitor in Cell 211 [Cell 211]: symbol Y_211; initial 0
- Diffusible Wuschel Inhibitor in Cell 212 [Cell 212]: symbol Y_212; initial 0
- Diffusible Wuschel Inhibitor in Cell 213 [Cell 213]: symbol Y_213; initial 0
- Diffusible Wuschel Inhibitor in Cell 214 [Cell 214]: symbol Y_214; initial 0
- Diffusible Wuschel Inhibitor in Cell 215 [Cell 215]: symbol Y_215; initial 0
- Diffusible Wuschel Inhibitor in Cell 216 [Cell 216]: symbol Y_216; initial 0
- Diffusible Wuschel Inhibitor in Cell 217 [Cell 217]: symbol Y_217; initial 0
- Diffusible Wuschel Inhibitor in Cell 218 [Cell 218]: symbol Y_218; initial 0
- Diffusible Wuschel Inhibitor in Cell 219 [Cell 219]: symbol Y_219; initial 0
- Diffusible Wuschel Inhibitor in Cell 220 [Cell 220]: symbol Y_220; initial 0
- Diffusible Wuschel Inhibitor in Cell 221 [Cell 221]: symbol Y_221; initial 0
- Diffusible Wuschel Inhibitor in Cell 222 [Cell 222]: symbol Y_222; initial 0
- Diffusible Wuschel Inhibitor in Cell 223 [Cell 223]: symbol Y_223; initial 0
- Diffusible Wuschel Inhibitor in Cell 224 [Cell 224]: symbol Y_224; initial 0
- Diffusible Wuschel Inhibitor in Cell 225 [Cell 225]: symbol Y_225; initial 0
- Diffusible Wuschel Inhibitor in Cell 226 [Cell 226]: symbol Y_226; initial 0
- Diffusible Wuschel Inhibitor in Cell 227 [Cell 227]: symbol Y_227; initial 0
- Diffusible Wuschel Inhibitor in Cell 228 [Cell 228]: symbol Y_228; initial 0
- Diffusible Wuschel Inhibitor in Cell 229 [Cell 229]: symbol Y_229; initial 0
- Diffusible Wuschel Inhibitor in Cell 230 [Cell 230]: symbol Y_230; initial 0
- Diffusible Wuschel Inhibitor in Cell 231 [Cell 231]: symbol Y_231; initial 0
- Diffusible Wuschel Inhibitor in Cell 232 [Cell 232]: symbol Y_232; initial 0
- Diffusible Wuschel Inhibitor in Cell 233 [Cell 233]: symbol Y_233; initial 0
- Diffusible Wuschel Inhibitor in Cell 234 [Cell 234]: symbol Y_234; initial 0
- Diffusible Wuschel Inhibitor in Cell 235 [Cell 235]: symbol Y_235; initial 0
- Diffusible Wuschel Inhibitor in Cell 236 [Cell 236]: symbol Y_236; initial 0
- Diffusible Wuschel Inhibitor in Cell 237 [Cell 237]: symbol Y_237; initial 0
- Diffusible Wuschel Inhibitor in Cell 238 [Cell 238]: symbol Y_238; initial 0
- Diffusible Wuschel Inhibitor in Cell 239 [Cell 239]: symbol Y_239; initial 0
- Diffusible Wuschel Inhibitor in Cell 240 [Cell 240]: symbol Y_240; initial 0
- Diffusible Wuschel Inhibitor in Cell 241 [Cell 241]: symbol Y_241; initial 0
- Diffusible Wuschel Inhibitor in Cell 242 [Cell 242]: symbol Y_242; initial 0
- Diffusible Wuschel Inhibitor in Cell 243 [Cell 243]: symbol Y_243; initial 0
- Diffusible Wuschel Inhibitor in Cell 244 [Cell 244]: symbol Y_244; initial 0
- Diffusible Wuschel Inhibitor in Cell 245 [Cell 245]: symbol Y_245; initial 0
- Diffusible Wuschel Inhibitor in Cell 246 [Cell 246]: symbol Y_246; initial 0
- Diffusible Wuschel Inhibitor in Cell 247 [Cell 247]: symbol Y_247; initial 0
- Diffusible Wuschel Inhibitor in Cell 248 [Cell 248]: symbol Y_248; initial 0
- Diffusible Wuschel Inhibitor in Cell 249 [Cell 249]: symbol Y_249; initial 0
- Diffusible Wuschel Inhibitor in Cell 250 [Cell 250]: symbol Y_250; initial 0
- Diffusible Wuschel Inhibitor in Cell 251 [Cell 251]: symbol Y_251; initial 0
- Diffusible Wuschel Inhibitor in Cell 252 [Cell 252]: symbol Y_252; initial 0
- Diffusible Wuschel Inhibitor in Cell 253 [Cell 253]: symbol Y_253; initial 0
- Layer 1 Specifc Protein in Cell 1 [Cell 1]: symbol L1SP_1; initial 1; fixed
- Layer 1 Specifc Protein in Cell 2 [Cell 2]: symbol L1SP_2; initial 1; fixed
- Layer 1 Specifc Protein in Cell 3 [Cell 3]: symbol L1SP_3; initial 1; fixed
- Layer 1 Specifc Protein in Cell 4 [Cell 4]: symbol L1SP_4; initial 1; fixed
- Layer 1 Specifc Protein in Cell 5 [Cell 5]: symbol L1SP_5; initial 0; fixed
- Layer 1 Specifc Protein in Cell 6 [Cell 6]: symbol L1SP_6; initial 1; fixed
- Layer 1 Specifc Protein in Cell 7 [Cell 7]: symbol L1SP_7; initial 0; fixed
- Layer 1 Specifc Protein in Cell 8 [Cell 8]: symbol L1SP_8; initial 0; fixed
- Layer 1 Specifc Protein in Cell 9 [Cell 9]: symbol L1SP_9; initial 0; fixed
- Layer 1 Specifc Protein in Cell 10 [Cell 10]: symbol L1SP_10; initial 1; fixed
- Layer 1 Specifc Protein in Cell 11 [Cell 11]: symbol L1SP_11; initial 0; fixed
- Layer 1 Specifc Protein in Cell 12 [Cell 12]: symbol L1SP_12; initial 1; fixed
- Layer 1 Specifc Protein in Cell 13 [Cell 13]: symbol L1SP_13; initial 0; fixed
- Layer 1 Specifc Protein in Cell 14 [Cell 14]: symbol L1SP_14; initial 0; fixed
- Layer 1 Specifc Protein in Cell 15 [Cell 15]: symbol L1SP_15; initial 1; fixed
- Layer 1 Specifc Protein in Cell 16 [Cell 16]: symbol L1SP_16; initial 1; fixed
- Layer 1 Specifc Protein in Cell 17 [Cell 17]: symbol L1SP_17; initial 0; fixed
- Layer 1 Specifc Protein in Cell 18 [Cell 18]: symbol L1SP_18; initial 0; fixed
- Layer 1 Specifc Protein in Cell 19 [Cell 19]: symbol L1SP_19; initial 1; fixed
- Layer 1 Specifc Protein in Cell 20 [Cell 20]: symbol L1SP_20; initial 1; fixed
- Layer 1 Specifc Protein in Cell 21 [Cell 21]: symbol L1SP_21; initial 1; fixed
- Layer 1 Specifc Protein in Cell 22 [Cell 22]: symbol L1SP_22; initial 0; fixed
- Layer 1 Specifc Protein in Cell 23 [Cell 23]: symbol L1SP_23; initial 0; fixed
- Layer 1 Specifc Protein in Cell 24 [Cell 24]: symbol L1SP_24; initial 0; fixed
- Layer 1 Specifc Protein in Cell 25 [Cell 25]: symbol L1SP_25; initial 0; fixed
- Layer 1 Specifc Protein in Cell 26 [Cell 26]: symbol L1SP_26; initial 0; fixed
- Layer 1 Specifc Protein in Cell 27 [Cell 27]: symbol L1SP_27; initial 0; fixed
- Layer 1 Specifc Protein in Cell 28 [Cell 28]: symbol L1SP_28; initial 0; fixed
- Layer 1 Specifc Protein in Cell 29 [Cell 29]: symbol L1SP_29; initial 0; fixed
- Layer 1 Specifc Protein in Cell 30 [Cell 30]: symbol L1SP_30; initial 1; fixed
- Layer 1 Specifc Protein in Cell 31 [Cell 31]: symbol L1SP_31; initial 0; fixed
- Layer 1 Specifc Protein in Cell 32 [Cell 32]: symbol L1SP_32; initial 0; fixed
- Layer 1 Specifc Protein in Cell 33 [Cell 33]: symbol L1SP_33; initial 0; fixed
- Layer 1 Specifc Protein in Cell 34 [Cell 34]: symbol L1SP_34; initial 0; fixed
- Layer 1 Specifc Protein in Cell 35 [Cell 35]: symbol L1SP_35; initial 0; fixed
- Layer 1 Specifc Protein in Cell 36 [Cell 36]: symbol L1SP_36; initial 1; fixed
- Layer 1 Specifc Protein in Cell 37 [Cell 37]: symbol L1SP_37; initial 0; fixed
- Layer 1 Specifc Protein in Cell 38 [Cell 38]: symbol L1SP_38; initial 0; fixed
- Layer 1 Specifc Protein in Cell 39 [Cell 39]: symbol L1SP_39; initial 0; fixed
- Layer 1 Specifc Protein in Cell 40 [Cell 40]: symbol L1SP_40; initial 0; fixed
- Layer 1 Specifc Protein in Cell 41 [Cell 41]: symbol L1SP_41; initial 0; fixed
- Layer 1 Specifc Protein in Cell 42 [Cell 42]: symbol L1SP_42; initial 1; fixed
- Layer 1 Specifc Protein in Cell 43 [Cell 43]: symbol L1SP_43; initial 0; fixed
- Layer 1 Specifc Protein in Cell 44 [Cell 44]: symbol L1SP_44; initial 0; fixed
- Layer 1 Specifc Protein in Cell 45 [Cell 45]: symbol L1SP_45; initial 0; fixed
- Layer 1 Specifc Protein in Cell 46 [Cell 46]: symbol L1SP_46; initial 0; fixed
- Layer 1 Specifc Protein in Cell 47 [Cell 47]: symbol L1SP_47; initial 0; fixed
- Layer 1 Specifc Protein in Cell 48 [Cell 48]: symbol L1SP_48; initial 0; fixed
- Layer 1 Specifc Protein in Cell 49 [Cell 49]: symbol L1SP_49; initial 0; fixed
- Layer 1 Specifc Protein in Cell 50 [Cell 50]: symbol L1SP_50; initial 1; fixed
- Layer 1 Specifc Protein in Cell 51 [Cell 51]: symbol L1SP_51; initial 0; fixed
- Layer 1 Specifc Protein in Cell 52 [Cell 52]: symbol L1SP_52; initial 0; fixed
- Layer 1 Specifc Protein in Cell 53 [Cell 53]: symbol L1SP_53; initial 0; fixed
- Layer 1 Specifc Protein in Cell 54 [Cell 54]: symbol L1SP_54; initial 0; fixed
- Layer 1 Specifc Protein in Cell 55 [Cell 55]: symbol L1SP_55; initial 0; fixed
- Layer 1 Specifc Protein in Cell 56 [Cell 56]: symbol L1SP_56; initial 0; fixed
- Layer 1 Specifc Protein in Cell 57 [Cell 57]: symbol L1SP_57; initial 0; fixed
- Layer 1 Specifc Protein in Cell 58 [Cell 58]: symbol L1SP_58; initial 1; fixed
- Layer 1 Specifc Protein in Cell 59 [Cell 59]: symbol L1SP_59; initial 0; fixed
- Layer 1 Specifc Protein in Cell 60 [Cell 60]: symbol L1SP_60; initial 0; fixed
- Layer 1 Specifc Protein in Cell 61 [Cell 61]: symbol L1SP_61; initial 0; fixed
- Layer 1 Specifc Protein in Cell 62 [Cell 62]: symbol L1SP_62; initial 0; fixed
- Layer 1 Specifc Protein in Cell 63 [Cell 63]: symbol L1SP_63; initial 0; fixed
- Layer 1 Specifc Protein in Cell 64 [Cell 64]: symbol L1SP_64; initial 0; fixed
- Layer 1 Specifc Protein in Cell 65 [Cell 65]: symbol L1SP_65; initial 0; fixed
- Layer 1 Specifc Protein in Cell 66 [Cell 66]: symbol L1SP_66; initial 0; fixed
- Layer 1 Specifc Protein in Cell 67 [Cell 67]: symbol L1SP_67; initial 0; fixed
- Layer 1 Specifc Protein in Cell 68 [Cell 68]: symbol L1SP_68; initial 0; fixed
- Layer 1 Specifc Protein in Cell 69 [Cell 69]: symbol L1SP_69; initial 0; fixed
- Layer 1 Specifc Protein in Cell 70 [Cell 70]: symbol L1SP_70; initial 0; fixed
- Layer 1 Specifc Protein in Cell 71 [Cell 71]: symbol L1SP_71; initial 0; fixed
- Layer 1 Specifc Protein in Cell 72 [Cell 72]: symbol L1SP_72; initial 0; fixed
- Layer 1 Specifc Protein in Cell 73 [Cell 73]: symbol L1SP_73; initial 0; fixed
- Layer 1 Specifc Protein in Cell 74 [Cell 74]: symbol L1SP_74; initial 0; fixed
- Layer 1 Specifc Protein in Cell 75 [Cell 75]: symbol L1SP_75; initial 0; fixed
- Layer 1 Specifc Protein in Cell 76 [Cell 76]: symbol L1SP_76; initial 0; fixed
- Layer 1 Specifc Protein in Cell 77 [Cell 77]: symbol L1SP_77; initial 0; fixed
- Layer 1 Specifc Protein in Cell 78 [Cell 78]: symbol L1SP_78; initial 1; fixed
- Layer 1 Specifc Protein in Cell 79 [Cell 79]: symbol L1SP_79; initial 0; fixed
- Layer 1 Specifc Protein in Cell 80 [Cell 80]: symbol L1SP_80; initial 0; fixed
- Layer 1 Specifc Protein in Cell 81 [Cell 81]: symbol L1SP_81; initial 0; fixed
- Layer 1 Specifc Protein in Cell 82 [Cell 82]: symbol L1SP_82; initial 1; fixed
- Layer 1 Specifc Protein in Cell 83 [Cell 83]: symbol L1SP_83; initial 0; fixed
- Layer 1 Specifc Protein in Cell 84 [Cell 84]: symbol L1SP_84; initial 0; fixed
- Layer 1 Specifc Protein in Cell 85 [Cell 85]: symbol L1SP_85; initial 0; fixed
- Layer 1 Specifc Protein in Cell 86 [Cell 86]: symbol L1SP_86; initial 0; fixed
- Layer 1 Specifc Protein in Cell 87 [Cell 87]: symbol L1SP_87; initial 0; fixed
- Layer 1 Specifc Protein in Cell 88 [Cell 88]: symbol L1SP_88; initial 0; fixed
- Layer 1 Specifc Protein in Cell 89 [Cell 89]: symbol L1SP_89; initial 0; fixed
- Layer 1 Specifc Protein in Cell 90 [Cell 90]: symbol L1SP_90; initial 0; fixed
- Layer 1 Specifc Protein in Cell 91 [Cell 91]: symbol L1SP_91; initial 0; fixed
- Layer 1 Specifc Protein in Cell 92 [Cell 92]: symbol L1SP_92; initial 0; fixed
- Layer 1 Specifc Protein in Cell 93 [Cell 93]: symbol L1SP_93; initial 0; fixed
- Layer 1 Specifc Protein in Cell 94 [Cell 94]: symbol L1SP_94; initial 0; fixed
- Layer 1 Specifc Protein in Cell 95 [Cell 95]: symbol L1SP_95; initial 0; fixed
- Layer 1 Specifc Protein in Cell 96 [Cell 96]: symbol L1SP_96; initial 0; fixed
- Layer 1 Specifc Protein in Cell 97 [Cell 97]: symbol L1SP_97; initial 0; fixed
- Layer 1 Specifc Protein in Cell 98 [Cell 98]: symbol L1SP_98; initial 0; fixed
- Layer 1 Specifc Protein in Cell 99 [Cell 99]: symbol L1SP_99; initial 0; fixed
- Layer 1 Specifc Protein in Cell 100 [Cell 100]: symbol L1SP_100; initial 0; fixed
- Layer 1 Specifc Protein in Cell 101 [Cell 101]: symbol L1SP_101; initial 0; fixed
- Layer 1 Specifc Protein in Cell 102 [Cell 102]: symbol L1SP_102; initial 0; fixed
- Layer 1 Specifc Protein in Cell 103 [Cell 103]: symbol L1SP_103; initial 0; fixed
- Layer 1 Specifc Protein in Cell 104 [Cell 104]: symbol L1SP_104; initial 0; fixed
- Layer 1 Specifc Protein in Cell 105 [Cell 105]: symbol L1SP_105; initial 0; fixed
- Layer 1 Specifc Protein in Cell 106 [Cell 106]: symbol L1SP_106; initial 0; fixed
- Layer 1 Specifc Protein in Cell 107 [Cell 107]: symbol L1SP_107; initial 1; fixed
- Layer 1 Specifc Protein in Cell 108 [Cell 108]: symbol L1SP_108; initial 0; fixed
- Layer 1 Specifc Protein in Cell 109 [Cell 109]: symbol L1SP_109; initial 0; fixed
- Layer 1 Specifc Protein in Cell 110 [Cell 110]: symbol L1SP_110; initial 0; fixed
- Layer 1 Specifc Protein in Cell 111 [Cell 111]: symbol L1SP_111; initial 0; fixed
- Layer 1 Specifc Protein in Cell 112 [Cell 112]: symbol L1SP_112; initial 0; fixed
- Layer 1 Specifc Protein in Cell 113 [Cell 113]: symbol L1SP_113; initial 1; fixed
- Layer 1 Specifc Protein in Cell 114 [Cell 114]: symbol L1SP_114; initial 0; fixed
- Layer 1 Specifc Protein in Cell 115 [Cell 115]: symbol L1SP_115; initial 0; fixed
- Layer 1 Specifc Protein in Cell 116 [Cell 116]: symbol L1SP_116; initial 0; fixed
- Layer 1 Specifc Protein in Cell 117 [Cell 117]: symbol L1SP_117; initial 0; fixed
- Layer 1 Specifc Protein in Cell 118 [Cell 118]: symbol L1SP_118; initial 0; fixed
- Layer 1 Specifc Protein in Cell 119 [Cell 119]: symbol L1SP_119; initial 0; fixed
- Layer 1 Specifc Protein in Cell 120 [Cell 120]: symbol L1SP_120; initial 0; fixed
- Layer 1 Specifc Protein in Cell 121 [Cell 121]: symbol L1SP_121; initial 0; fixed
- Layer 1 Specifc Protein in Cell 122 [Cell 122]: symbol L1SP_122; initial 1; fixed
- Layer 1 Specifc Protein in Cell 123 [Cell 123]: symbol L1SP_123; initial 0; fixed
- Layer 1 Specifc Protein in Cell 124 [Cell 124]: symbol L1SP_124; initial 0; fixed
- Layer 1 Specifc Protein in Cell 125 [Cell 125]: symbol L1SP_125; initial 0; fixed
- Layer 1 Specifc Protein in Cell 126 [Cell 126]: symbol L1SP_126; initial 0; fixed
- Layer 1 Specifc Protein in Cell 127 [Cell 127]: symbol L1SP_127; initial 0; fixed
- Layer 1 Specifc Protein in Cell 128 [Cell 128]: symbol L1SP_128; initial 0; fixed
- Layer 1 Specifc Protein in Cell 129 [Cell 129]: symbol L1SP_129; initial 0; fixed
- Layer 1 Specifc Protein in Cell 130 [Cell 130]: symbol L1SP_130; initial 0; fixed
- Layer 1 Specifc Protein in Cell 131 [Cell 131]: symbol L1SP_131; initial 0; fixed
- Layer 1 Specifc Protein in Cell 132 [Cell 132]: symbol L1SP_132; initial 0; fixed
- Layer 1 Specifc Protein in Cell 133 [Cell 133]: symbol L1SP_133; initial 0; fixed
- Layer 1 Specifc Protein in Cell 134 [Cell 134]: symbol L1SP_134; initial 1; fixed
- Layer 1 Specifc Protein in Cell 135 [Cell 135]: symbol L1SP_135; initial 0; fixed
- Layer 1 Specifc Protein in Cell 136 [Cell 136]: symbol L1SP_136; initial 0; fixed
- Layer 1 Specifc Protein in Cell 137 [Cell 137]: symbol L1SP_137; initial 0; fixed
- Layer 1 Specifc Protein in Cell 138 [Cell 138]: symbol L1SP_138; initial 0; fixed
- Layer 1 Specifc Protein in Cell 139 [Cell 139]: symbol L1SP_139; initial 0; fixed
- Layer 1 Specifc Protein in Cell 140 [Cell 140]: symbol L1SP_140; initial 0; fixed
- Layer 1 Specifc Protein in Cell 141 [Cell 141]: symbol L1SP_141; initial 0; fixed
- Layer 1 Specifc Protein in Cell 142 [Cell 142]: symbol L1SP_142; initial 0; fixed
- Layer 1 Specifc Protein in Cell 143 [Cell 143]: symbol L1SP_143; initial 0; fixed
- Layer 1 Specifc Protein in Cell 144 [Cell 144]: symbol L1SP_144; initial 0; fixed
- Layer 1 Specifc Protein in Cell 145 [Cell 145]: symbol L1SP_145; initial 0; fixed
- Layer 1 Specifc Protein in Cell 146 [Cell 146]: symbol L1SP_146; initial 0; fixed